iAF692: Methionine Metabolism
Organism: Methanosarcina barkeri str. Fusaro
8 reactions and 10 genes.

1. Adenosylhomocysteinase, EC 3.3.1.1
   S-Adenosyl-L-homocysteine + H2O ⇌ Adenosine + L-Homocysteine  (cytosol)
   Genes: Mbar_A3251

2. Methionine synthase, EC 2.1.1.13
   5-Methyltetrahydrofolate + L-Homocysteine → H+ + L-Methionine + 5,6,7,8-Tetrahydrofolate  (cytosol)
   Genes: Mbar_A1023 or Mbar_A1022

3. Methionine adenosyltransferase, EC 2.5.1.6
   ATP + H2O + L-Methionine → S-Adenosyl-L-methionine + Phosphate + Diphosphate  (cytosol)
   Genes: Mbar_A1862 or Mbar_A1313

4. Methionine g lyase, EC 4.4.1.11
   H2O + L-Methionine → 2-Oxobutanoate + Methanethiol + Ammonium  (cytosol)
   Genes: Mbar_A3023

5. Methionyl-tRNA synthetase, EC 6.1.1.10
   ATP + L-Methionine + TRNA(Met) → AMP + L-Methionyl-tRNA (Met) + Diphosphate  (cytosol)
   Genes: Mbar_A0543

6. Methionyl-tRNA formyltransferase, EC 2.1.2.9
   10-Formyltetrahydrofolate + L-Methionyl-tRNA (Met) → N-Formylmethionyl-tRNA + H+ + 5,6,7,8-Tetrahydrofolate  (cytosol)
   Genes: Mbar_A0915

7. Homoserine O trans acetylase, EC 2.3.1.31
   Acetyl-CoA + L-Homoserine ⇌ O Acetyl L homoserine + CoA  (cytosol)
   Genes: Mbar_A2428

8. O acetylhomoserine  thiol  lyase, EC 2.5.1.49
   O Acetyl L homoserine + Hydrogen sulfide → Acetate + H+ + L-Homocysteine  (cytosol)
   Genes: Mbar_A2427

Genes: Mbar_A3251, Mbar_A2427, Mbar_A0915, Mbar_A2428, Mbar_A1862, Mbar_A1313, Mbar_A3023, Mbar_A1023, Mbar_A1022, Mbar_A0543